Subunit: CDC20
Organism: Homo sapiens

Complexes listed under this subunit:
APC/CDC20: APC, CDC20 [SPIKE]
BUB1B x2, CDC20 x2 [PDB, hu.MAP2; PDB:4ggd]
BUB3, BUB1B, CDC20, MAD2L1, KNL1 [KEGG-MEDICUS]
CDC20, MAD2L1, MAD2L1BP, TRIP13 x6 [PDB; PDB:6f0x]
MAD2-CDC20 complex: CDC20, MAD2L1 [CORUM, Compleat; PMID 10700282]
mitotic checkpoint complex: BUB1, BUB3, BUB1B, CDC20, MAD2L1, CDC20B [Compleat; PMID 11726501]
MCC: BUB3, BUB1B, CDC20, MAD2L1 [CORUM, Compleat, ComplexPortal, KEGG-MEDICUS, SIGNOR; PMID 11804586, 28920074, 36289199, 12006501, 14755292, 17227844, 11535616, 21525009, 27509861; PDB:5LCW, PDB:4GGD]